Organisms with evidence: Arabidopsis thaliana, Pseudomonas aeruginosa, Vibrio cholerae, Bacillus subtilis, Escherichia coli str. K-12 substr. MG1655, Yersinia enterocolitica, Catharanthus roseus, Trichormus variabilis
Source: MetaCyc
The source copy stores no step order; order and directions below are inferred from shared metabolites.

Steps:
1. chorismate <=> isochorismate (EC 5.4.4.2)
   enzyme: isochorismate synthase [Arabidopsis thaliana], encoded by ICS1 (At1g74710); located in chloroplast
   enzyme: isochorismate synthase [Pseudomonas aeruginosa], encoded by pchA (PA4231)
   enzyme: vibriobactin-specific isochorismate synthase [Vibrio cholerae], encoded by vibC (VC_0773)
   enzyme: isochorismate synthase [Bacillus subtilis], encoded by menF (BSU30830), dhbC (BSU31990)
   enzyme: isochorismate synthase, gene not recorded; cofactors: Mg2+
   enzyme: isochorismate synthase [Escherichia coli], encoded by entC (b0593); cofactors: Mg2+
   enzyme: isochorismate synthase [Escherichia coli], encoded by menF (b2265); cofactors: Mg2+; inhibited by N-ethylmaleimide, 2-mercaptoethanol, L-dithiothreitol; located in cytosol
   enzyme: isochorismate synthase [Yersinia enterocolitica], encoded by irp9 (Q9X9I8)
   enzyme: isochorismate synthase [Catharanthus roseus], encoded by ICS
2. H2O + isochorismate => pyruvate + (2S,3S)-2,3-dihydroxy-2,3-dihydrobenzoate (EC 3.3.2.1)
   enzyme: isochorismatase, gene not recorded (protein holo EntB)
   enzyme: isochorismatase [Bacillus subtilis], encoded by dhbB (BSU31970)
   enzyme: vibriobactin-specific isochorismatase, gene not recorded (protein holo-[VibB protein monomer])
   enzyme: isochorismatase [Vibrio cholerae], encoded by vibB
   enzyme: isochorismatase [Escherichia coli], encoded by entB; located in cytosol, inner membrane (sensu Gram-negative Bacteria)
3. (2S,3S)-2,3-dihydroxy-2,3-dihydrobenzoate + NAD+ => 2,3-dihydroxybenzoate + NADH + H+ (EC 1.3.1.28)
   enzyme: 2,3-dihydro-2,3-dihydroxybenzoate dehydrogenase [Escherichia coli], encoded by entA (b0596); located in cytosol
   enzyme: 2,3-dihydro-2,3-dihydroxybenzoate dehydrogenase [Vibrio cholerae], encoded by vibA (VC_0774)
   enzyme: 2,3-dihydro-2,3-dihydroxybenzoate dehydrogenase [Bacillus subtilis], encoded by dhbA (BSU32000)
4. ATP + 2,3-dihydroxybenzoate + H+ => (2,3-dihydroxybenzoyl)adenylate + diphosphate (EC 2.7.7.58)
   enzyme: (2,3-dihydroxybenzoyl)adenylate synthase [Vibrio cholerae], encoded by vibE (VC_0772)
5. 3 N-(2,3-dihydroxybenzoyl)-seryl-[EntF L-seryl-carrier protein] => enterobactin + 3 holo-[EntF L-seryl-carrier protein]
   enzyme: enterobactin synthase, gene not recorded (protein holo [EntF peptidyl-carrier protein])
   enzyme: enterobactin synthase [Escherichia coli], encoded by entF
   follows step 9
6. L-serine + ATP + H+ => (L-seryl)adenylate + diphosphate
   enzyme: serine adenylyltransferase, gene not recorded (protein mycosporine glycine seryltransferase)
   enzyme: serine adenylyltransferase [Trichormus variabilis], encoded by Ava_3855
7. an apo-[EntF L-seryl-carrier protein] + coenzyme A => a holo-[EntF L-seryl-carrier protein] + adenosine 3',5'-bisphosphate + H+ (EC 2.7.8.7)
   enzyme: phosphopantetheinyl transferase [Escherichia coli], encoded by entD (b0583); inhibited by EntB; located in cytosol, inner membrane (sensu Gram-negative Bacteria)
8. a holo-[EntF L-seryl-carrier protein] + (L-seryl)adenylate => a seryl-[EntF L-seryl-carrier protein] + AMP + H+
   enzyme: enterobactin synthase [Escherichia coli], encoded by entB, entD (b0583); located in cytosol, inner membrane (sensu Gram-negative Bacteria)
   enzyme: enterobactin synthase [Escherichia coli], encoded by entF
   enzyme: enterobactin synthase [Escherichia coli], encoded by entE (b0594); located in membrane, cytosol
   follows step 6, 5
9. a 2,3-dihydroxybenzoyl-[EntB aryl-carrier protein] + a seryl-[EntF L-seryl-carrier protein] => a holo-[EntB aryl-carrier protein] + an N-(2,3-dihydroxybenzoyl)-seryl-[EntF L-seryl-carrier protein] + H+
   enzyme: 2,3-dihydroxybenzoyl-[EntB]:seryl-[EntF] 2,3-dihydroxybenzoate transferase, gene not recorded (protein holo [EntF peptidyl-carrier protein])
   enzyme: 2,3-dihydroxybenzoyl-[EntB]:seryl-[EntF] 2,3-dihydroxybenzoate transferase [Escherichia coli], encoded by entF
   follows step 11
10. an apo-[EntB aryl-carrier protein] + coenzyme A => a holo-[EntB aryl-carrier protein] + adenosine 3',5'-bisphosphate + H+ (EC 2.7.8.7)
   enzyme: phosphopantetheinyl transferase [Escherichia coli], encoded by entD (b0583); inhibited by EntB; located in cytosol, inner membrane (sensu Gram-negative Bacteria)
11. (2,3-dihydroxybenzoyl)adenylate + a holo-[EntB aryl-carrier protein] => a 2,3-dihydroxybenzoyl-[EntB aryl-carrier protein] + AMP + H+ (EC 2.5.1)
   enzyme: 2,3-dihydroxybenzoate-[aryl-carrier protein] ligase [Escherichia coli], encoded by entE (b0594); located in membrane, cytosol
   follows step 4, 9

Genes (19): ICS1, pchA, vibC, menF, entC, dhbC, irp9, ICS, dhbB, vibB, entB, entA, vibA, dhbA, vibE, entF, Ava_3855, entD, entE

This is the pathway enterobactin biosynthesis

Identifier: ENTBACSYN-PWY
Pathway class: Siderophore and Metallophore Biosynthesis
Part of: superpathway of chorismate metabolism
Sub-pathways: 2,3-dihydroxybenzoate biosynthesis
Linked pathways: coenzyme A -> coenzyme A biosynthesis I (bacteria); chorismate -> chorismate biosynthesis I; L-serine -> ENZRXN0-5463
Expected taxonomic range: Pseudomonadota
Key reactions: 2,3-dihydroxybenzoyl-[EntB]:seryl-[EntF] 2,3-dihydroxybenzoate transferase; enterobactin synthase
